FUC1
Organism: Arabidopsis thaliana
Protein name: Alpha-L-fucosidase 1

Receptors in cell-cell communication lists:
- BRL2 (Serine/threonine-protein kinase BRI1-like 2): listed by PlantPhoneDB; from IntAct; from BIOGRID
- HEXO2 (Beta-hexosaminidase 2): listed by PlantPhoneDB; from STRING
- HEXO3 (Beta-hexosaminidase 3): listed by PlantPhoneDB; from STRING